O-Glycan biosynthesis in Cricetulus griseus
Subsystem of iCHOv1_DG44, a genome-scale metabolic model of Cricetulus griseus. It holds 14 reactions and 27 genes.
The model file names no subsystems; reactions are grouped by the subsystem or pathway that their identifiers have in BiGG, VMH, KEGG or MetaCyc, so a group may be only a fragment of its pathway.

1. GalNAc transferase, Golgi apparatus (GALNTg)
   Ser FSLASH Thr g + UDP-N-acetyl-D-galactosamine → Tn antigen g + H+ + UDP  (golgi apparatus)
   Genes: Galnt6 or Galnt1 or Galnt2 or Galnt13 or Galnt8 or Galnt7 or Galnt15 or Galnt3 or Galnt9 or Galnt10 or Galnt5 or Galnt11 or Galnt12 or LOC100765247 or Galnt14 or Galnt18 or Galnt16 or Galnt17 or Galntl6

2. N-acetylgalactosamine 3-beta-galactosyltransferase, Golgi apparatus (N3Tg), EC 2.4.1.122
   Tn antigen g + UDPgalactose → T antigen (core 1) + H+ + UDP  (golgi apparatus)

3. Core 2 acetylglucosaminyltransferase, Golgi apparatus (CORE2GTg), EC 2.4.1.102
   T antigen (core 1) + UDP-N-acetyl-D-glucosamine → Core2 g + H+ + UDP  (golgi apparatus)
   Genes: Gcnt1 or Gcnt3 or Gcnt4

4. Alpha 1,4-N-acetylglucosaminyltransferase, Golgi apparatus (A4GNT2g)
   Core2 g + UDP-N-acetyl-D-glucosamine → GlcNAc-alpha-1,4-Core 2 + H+ + UDP  (golgi apparatus)
   Genes: A4gnt

5. Beta-galactoside alpha-2,3-sialyltransferase (T antigen) (S23Tg)
   T antigen (core 1) + CMP-N-acetylneuraminate → CMP + H+ + ST antigen g  (golgi apparatus)
   Genes: LOC100754088

6. Alpha-N-acetylgalactosaminide alpha-2,6-sialyltransferase (NS26T2g)
   CMP-N-acetylneuraminate + ST antigen g → CMP + DsT antigen g + H+  (golgi apparatus)
   Genes: LOC100763224 or LOC103164123

7. Alpha-N-acetylgalactosaminide alpha-2,6-sialyltransferase (NS26Tg), EC 2.4.99.3
   Tn antigen g + CMP-N-acetylneuraminate → CMP + H+ + STn antigen g  (golgi apparatus)
   Genes: LOC100763224 or LOC103164123

8. Core 3 beta-GlcNAc-transferase, Golgi apparatus (CORE3GTg), EC 2.4.1.147
   Tn antigen g + UDP-N-acetyl-D-glucosamine → Core3 g + H+ + UDP  (golgi apparatus)
   Genes: B3gnt6

9. Core 4 beta6-GalNAc-transferase, Golgi apparatus (CORE4GTg), EC 2.4.1.148
   Core3 g + UDP-N-acetyl-D-glucosamine → Core4 g + H+ + UDP  (golgi apparatus)
   Genes: Gcnt3

10. Core 6 beta-GlcNAc-transferase A, Golgi apparatus (CORE6GTg)
   Tn antigen g + UDP-N-acetyl-D-glucosamine → Core6 g + H+ + UDP  (golgi apparatus)
   Genes: Gcnt1

11. N-acetylgalactosamine 4-beta-galactosyltransferase, Golgi apparatus (N4Tg)
   Core6 g + UDPgalactose → F1alpha + H+ + UDP  (golgi apparatus)

12. Core 5 alpha-GalNAc-transferase, Golgi apparatus (CORE5GTg)
   Tn antigen g + UDP-N-acetyl-D-galactosamine → Core5 g + H+ + UDP  (golgi apparatus)

13. Core 7 alpha-GalNAc-transferase, Golgi apparatus (CORE7GTg)
   Tn antigen g + UDP-N-acetyl-D-galactosamine → Core7 g + H+ + UDP  (golgi apparatus)

14. N-acetylgalactosamine 3-alpha-galactosyltransferase, Golgi apparatus (CORE8GTg)
   Tn antigen g + UDPgalactose → Core8 g + H+ + UDP  (golgi apparatus)